Pathway figure: Pathway by which the enterohepatic circulation of bile acids down regulates bile acid biosynthesis
Paper: Chronic diarrhea due to excessive bile acid synthesis and not defective ileal transport: A new syndrome of defective FGF19 release. Alan F. Hofmann, et al. Clin Gastroenterol Hepatol. 2009 Nov;7(11):1151-1154. PMC2850200, F1

Caption: Pathway by which the enterohepatic circulation of bile acids down regulates bile acid biosynthesis. Bile acids traversing the ileal enterocyte activate FXR, the nuclear receptor for bile acids (shown as a heterodimer with RXR, the retinoid X receptor). FXR activation promotes the synthesis of a protein, fibroblast growth factor – 19 (FGF19), which exits the ileal enterocyte by an unknown mechanism, and travels to the liver in portal venous blood. FGF19 interacts with a FGFR4/βklotho receptor complex present on the sinsudoidal membrane of the hepatocyte. The activated receptor initiates a phosphorylation cascade that culminates in the transcriptional repression of the gene encoding cholesterol 7α-hydroxylase, the rate limiting enzyme in bile acid biosynthesis.
